MNXR200790: reaction in the MetaNetX namespace

Reaction: naphtopyrone YWA1 + H2O = H(+) + naphthalene-1,3,6,8-tetrol + acetoacetate
Mass and charge balanced.
Compounds:
- naphtopyrone YWA1 (MNXM128792; chebi:133763), C14H12O6, charge 0, SMILES CC1(O)CC(=O)C2=C(O)C3=C(O)C=C(O)C=C3C=C2O1
- H2O (WATER; mnx:WATER), H2O, charge 0, SMILES [H]O[H]
- H(+) (MNXM1; mnx:PROTON), H, charge 1, SMILES [H+]
- naphthalene-1,3,6,8-tetrol (MNXM3320; chebi:18365), C10H8O4, charge 0, SMILES OC1=CC2=CC(O)=CC(O)=C2C(O)=C1
- acetoacetate (MNXM729595; chebi:13705), C4H5O3, charge -1, SMILES CC(=O)CC(=O)[O-]

The same reaction in each source database:
- Rhea 62700: naphtopyrone YWA1 + H2O = naphthalene-1,3,6,8-tetrol + acetoacetate + H(+)
